8-oxo-GDP phosphohydrolase
KEGG reaction R12595

Equation:
8-Oxo-GDP + H2O <=> 8-Oxo-GMP + Orthophosphate

Compounds:
* H2O (C00001, H2O)
* Orthophosphate (C00009, H3PO4)
* 8-Oxo-GDP (C22235, C10H15N5O12P2)
* 8-Oxo-GMP (C22274, C10H14N5O9P)

Substrate-product pairs:
* 8-Oxo-GDP / 8-Oxo-GMP (RC00002)

Enzymes:
* 8-oxo-dGDP phosphatase (EC 3.6.1.58)
